Pathway figure: OXER1 and RACK1-associated pathway: a promising drug target for breast cancer progression
Paper: OXER1 and RACK1-associated pathway: a promising drug target for breast cancer progression. Mirco Masi, et al. Oncogenesis. 2020 Dec;9(12):105. PMC7732991, F7
Text mining of the figure suggests these Homo sapiens genes: OXER1, AN, RACK1

Caption: The binding of nandrolone to OXER1 antagonizes the PI3K/Akt/NF-κB pathway leading to a significant decrease of c-Rel nuclear translocation through a strong decline in RACK1expression, which inhibits cell proliferation and mi-initiated PI3K/Akt/ NF-κB pathway and RACK1 expression in BC cells (see text for more details).
